MNXR174172: FTase

Reaction: diphosphate + S-FARNESYL-PROTEIN = (2E,6E)-farnesyl diphosphate + H(+) + PROT-CYS
Mass and charge balanced.
Compounds:
- diphosphate (MNXM11; chebi:33019), HO7P2, charge -3, SMILES [H]OP(=O)([O-])OP(=O)([O-])[O-]
- S-FARNESYL-PROTEIN (MNXM732499; seedM:cpd28132), C18H30NOS*2, charge 1, SMILES [*][NH2+][C@@H](CSC/C=C(\C)CC/C=C(\C)CCC=C(C)C)C([*])=O
- (2E,6E)-farnesyl diphosphate (MNXM1363833; chebi:175763), C15H25O7P2, charge -3, SMILES CC(C)=CCC/C(C)=C/CC/C(C)=C/COP(=O)([O-])OP(=O)([O-])[O-]
- H(+) (MNXM1; mnx:PROTON), H, charge 1, SMILES [H+]
- PROT-CYS (MNXM680837; seedM:cpd27814), C3H5NOS*2, charge 0, SMILES [*][NH2+][C@@H](C[S-])C([*])=O
EC numbers: 2.5.1.58 (protein farnesyltransferase)

The same reaction in each source database:
- ModelSEED rxn17646 (FTase; 2.5.1.58-RXN.c; farnesyl-diphosphate:protein-cysteine farnesyltransferase; protein farnesyltransferase): Farnesyldiphosphate + PROT-CYS = PPi + H+ + S-FARNESYL-PROTEIN
